Pathway: patulin biosynthesis
Organism: Penicillium expansum (Blue mold rot fungus)

Class: Mycotoxin biosynthesis

Member: Acetate transporter protein patA, gene patA, UniProt A0A075TRL0
  Location: Endoplasmic reticulum membrane; Multi-pass membrane protein
  Function: Acetate transporter protein; part of the gene cluster that mediates the biosynthesis of patulin, an acetate-derived tetraketide mycotoxin produced by several fungal species that shows antimicrobial properties against several bacteria (PubMed:25120234, PubMed:25625822, PubMed:30100914, PubMed:30680886). May be involved in the uptake of acetate, a substrate for the synthesis of 6-methylsalicylic acid by the polyketide synthase patK (By similarity).
  Evidence for the pathway: experimental (PMID:30680886)
Member: Carboxylesterase patB, gene patB, UniProt A0A075TXZ3, EC 3.1.1.1
  a carboxylic ester + H2O = an alcohol + a carboxylate + H(+) [RHEA:21164]
  Location: Cytoplasm, cytosol
  Function: Carboxylesterase; part of the gene cluster that mediates the biosynthesis of patulin, an acetate-derived tetraketide mycotoxin produced by several fungal species that shows antimicrobial properties against several bacteria (PubMed:25625822, PubMed:30100914, PubMed:30680886). The function of patB in patulin synthesis has still to be characterized (PubMed:30680886). The pathway begins with the synthesis of 6-methylsalicylic acid by the polyketide synthase (PKS) patK via condensation of acetate and malonate units. The 6-methylsalicylic acid decarboxylase patG then catalyzes the decarboxylation of 6-methylsalicylic acid to yield m-cresol (also known as 3-methylphenol). These first reactions occur in the cytosol. The intermediate m-cresol is then transported into the endoplasmic reticulum where the cytochrome P450 monooxygenase patH converts it to m-hydroxybenzyl alcohol, which is further converted to gentisyl alcohol by the cytochrome P450 monooxygenase patI. The oxidoreductases patJ and patO further convert gentisyl alcohol to isoepoxydon in the vacuole. PatN catalyzes then the transformation of isoepoxydon into phyllostine. The cluster protein patF is responsible for the conversion from phyllostine to neopatulin whereas the alcohol dehydrogenase patD converts neopatulin to E-ascladiol. The steps between isoepoxydon and E-ascladiol occur in the cytosol, and E-ascladiol is probably secreted to the extracellular space by one of the cluster-specific transporters patC or patM. Finally, the secreted patulin synthase patE catalyzes the conversion of E-ascladiol to patulin (Probable) (PubMed:30680886).
  Evidence for the pathway: experimental (PMID:30680886)
Member: Alcohol dehydrogenase patD, gene patD, UniProt A0A075TMP0, EC 1.1.1.-
  neopatulin + NADPH + H(+) => (E)-ascladiol + NADP(+) [RHEA:62224] PMID:30680886
  Cofactors: Zn(2+)
  Location: Cytoplasm, cytosol
  Function: Alcohol dehydrogenase; part of the gene cluster that mediates the biosynthesis of patulin, an acetate-derived tetraketide mycotoxin produced by several fungal species that shows antimicrobial properties against several bacteria (PubMed:25625822, PubMed:30100914, PubMed:30680886). PatD catalyzes the conversion of neopatulin into E-ascladiol (PubMed:30680886). The pathway begins with the synthesis of 6-methylsalicylic acid by the polyketide synthase (PKS) patK via condensation of acetate and malonate units. The 6-methylsalicylic acid decarboxylase patG then catalyzes the decarboxylation of 6-methylsalicylic acid to yield m-cresol (also known as 3-methylphenol). These first reactions occur in the cytosol. The intermediate m-cresol is then transported into the endoplasmic reticulum where the cytochrome P450 monooxygenase patH converts it to m-hydroxybenzyl alcohol, which is further converted to gentisyl alcohol by the cytochrome P450 monooxygenase patI. The oxidoreductases patJ and patO further convert gentisyl alcohol to isoepoxydon in the vacuole. PatN catalyzes then the transformation of isoepoxydon into phyllostine. The cluster protein patF is responsible for the conversion from phyllostine to neopatulin whereas the alcohol dehydrogenase patD converts neopatulin to E-ascladiol. The steps between isoepoxydon and E-ascladiol occur in the cytosol, and E-ascladiol is probably secreted to the extracellular space by one of the cluster-specific transporters patC or patM. Finally, the secreted patulin synthase patE catalyzes the conversion of E-ascladiol to patulin (Probable) (PubMed:30680886).
  Evidence for the pathway: experimental (PMID:30680886)
Member: Patulin synthase, gene patE, UniProt A0A075TRK9, EC 1.1.-.-
  (E)-ascladiol + A => patulin + AH2 [RHEA:62228] PMID:30680886
  Cofactors: FAD
  Location: Cytoplasm, cell cortex. Vacuole. Secreted. Secreted, cell wall
  Function: Patulin synthase; part of the gene cluster that mediates the biosynthesis of patulin, an acetate-derived tetraketide mycotoxin produced by several fungal species that shows antimicrobial properties against several bacteria (PubMed:25625822, PubMed:30100914, PubMed:30680886). PatE catalyzes the last step of the pathway which is the conversion of E-ascladiol to patulin (PubMed:30680886). The pathway begins with the synthesis of 6-methylsalicylic acid by the polyketide synthase (PKS) patK via condensation of acetate and malonate units. The 6-methylsalicylic acid decarboxylase patG then catalyzes the decarboxylation of 6-methylsalicylic acid to yield m-cresol (also known as 3-methylphenol). These first reactions occur in the cytosol. The intermediate m-cresol is then transported into the endoplasmic reticulum where the cytochrome P450 monooxygenase patH converts it to m-hydroxybenzyl alcohol, which is further converted to gentisyl alcohol by the cytochrome P450 monooxygenase patI. The oxidoreductases patJ and patO further convert gentisyl alcohol to isoepoxydon in the vacuole. PatN catalyzes then the transformation of isoepoxydon into phyllostine. The cluster protein patF is responsible for the conversion from phyllostine to neopatulin whereas the alcohol dehydrogenase patD converts neopatulin to E-ascladiol. The steps between isoepoxydon and E-ascladiol occur in the cytosol, and E-ascladiol is probably secreted to the extracellular space by one of the cluster-specific transporters patC or patM. Finally, the secreted patulin synthase patE catalyzes the conversion of E-ascladiol to patulin (Probable) (PubMed:30680886).
  Evidence for the pathway: experimental (PMID:30680886)
Member: Patulin biosynthesis cluster protein F, gene patF, UniProt A0A075TR27, EC 1.-.-.-
  phyllostine => neopatulin [RHEA:62220] PMID:30680886
  Location: Cytoplasm, cytosol
  Function: Part of the gene cluster that mediates the biosynthesis of patulin, an acetate-derived tetraketide mycotoxin produced by several fungal species that shows antimicrobial properties against several bacteria (PubMed:25625822, PubMed:30100914, PubMed:30680886). PatF catalyzes the conversion of phyllostine into neopatulin (PubMed:30680886). The pathway begins with the synthesis of 6-methylsalicylic acid by the polyketide synthase (PKS) patK via condensation of acetate and malonate units. The 6-methylsalicylic acid decarboxylase patG then catalyzes the decarboxylation of 6-methylsalicylic acid to yield m-cresol (also known as 3-methylphenol). These first reactions occur in the cytosol. The intermediate m-cresol is then transported into the endoplasmic reticulum where the cytochrome P450 monooxygenase patH converts it to m-hydroxybenzyl alcohol, which is further converted to gentisyl alcohol by the cytochrome P450 monooxygenase patI. The oxidoreductases patJ and patO further convert gentisyl alcohol to isoepoxydon in the vacuole. PatN catalyzes then the transformation of isoepoxydon into phyllostine. The cluster protein patF is responsible for the conversion from phyllostine to neopatulin whereas the alcohol dehydrogenase patD converts neopatulin to E-ascladiol. The steps between isoepoxydon and E-ascladiol occur in the cytosol, and E-ascladiol is probably secreted to the extracellular space by one of the cluster-specific transporters patC or patM. Finally, the secreted patulin synthase patE catalyzes the conversion of E-ascladiol to patulin (Probable) (PubMed:30680886).
  Evidence for the pathway: experimental (PMID:30680886)
Member: 6-methylsalicylic acid decarboxylase, gene patG, UniProt A0A075TXZ1, EC 4.1.1.52
  6-methylsalicylate + H(+) => 3-methylphenol + CO2 [RHEA:23112] PMID:30680886
  Location: Cytoplasm, cytosol
  Function: 6-methylsalicylic acid decarboxylase; part of the gene cluster that mediates the biosynthesis of patulin, an acetate-derived tetraketide mycotoxin produced by several fungal species that shows antimicrobial properties against several bacteria (PubMed:25625822, PubMed:30100914, PubMed:30680886). PatG catalyzes the decarboxylation of 6-methylsalicylic acid to yield m-cresol (PubMed:30680886). The pathway begins with the synthesis of 6-methylsalicylic acid by the polyketide synthase (PKS) patK via condensation of acetate and malonate units. The 6-methylsalicylic acid decarboxylase patG then catalyzes the decarboxylation of 6-methylsalicylic acid to yield m-cresol (also known as 3-methylphenol). These first reactions occur in the cytosol. The intermediate m-cresol is then transported into the endoplasmic reticulum where the cytochrome P450 monooxygenase patH converts it to m-hydroxybenzyl alcohol, which is further converted to gentisyl alcohol by the cytochrome P450 monooxygenase patI. The oxidoreductases patJ and patO further convert gentisyl alcohol to isoepoxydon in the vacuole. PatN catalyzes then the transformation of isoepoxydon into phyllostine. The cluster protein patF is responsible for the conversion from phyllostine to neopatulin whereas the alcohol dehydrogenase patD converts neopatulin to E-ascladiol. The steps between isoepoxydon and E-ascladiol occur in the cytosol, and E-ascladiol is probably secreted to the extracellular space by one of the cluster-specific transporters patC or patM. Finally, the secreted patulin synthase patE catalyzes the conversion of E-ascladiol to patulin (Probable) (PubMed:30680886).
  Evidence for the pathway: experimental (PMID:30680886)
Member: Cytochrome P450 monooxygenase patH, gene patH, UniProt A0A075TRL5, EC 1.-.-.-
  3-methylphenol + reduced [NADPH--hemoprotein reductase] + O2 => 3-hydroxybenzyl alcohol + oxidized [NADPH--hemoprotein reductase] + H2O + H(+) [RHEA:62208] PMID:30680886
  Cofactors: heme
  Location: Endoplasmic reticulum membrane; Single-pass membrane protein
  Function: Cytochrome P450 monooxygenase; part of the gene cluster that mediates the biosynthesis of patulin, an acetate-derived tetraketide mycotoxin produced by several fungal species that shows antimicrobial properties against several bacteria (PubMed:25625822, PubMed:30100914, PubMed:30680886). PatH catalyzes the conversion of m-cresol into m-hydroxybenzyl alcohol (PubMed:30680886). The pathway begins with the synthesis of 6-methylsalicylic acid by the polyketide synthase (PKS) patK via condensation of acetate and malonate units. The 6-methylsalicylic acid decarboxylase patG then catalyzes the decarboxylation of 6-methylsalicylic acid to yield m-cresol (also known as 3-methylphenol). These first reactions occur in the cytosol. The intermediate m-cresol is then transported into the endoplasmic reticulum where the cytochrome P450 monooxygenase patH converts it to m-hydroxybenzyl alcohol, which is further converted to gentisyl alcohol by the cytochrome P450 monooxygenase patI. The oxidoreductases patJ and patO further convert gentisyl alcohol to isoepoxydon in the vacuole. PatN catalyzes then the transformation of isoepoxydon into phyllostine. The cluster protein patF is responsible for the conversion from phyllostine to neopatulin whereas the alcohol dehydrogenase patD converts neopatulin to E-ascladiol. The steps between isoepoxydon and E-ascladiol occur in the cytosol, and E-ascladiol is probably secreted to the extracellular space by one of the cluster-specific transporters patC or patM. Finally, the secreted patulin synthase patE catalyzes the conversion of E-ascladiol to patulin (Probable) (PubMed:30680886).
  Evidence for the pathway: experimental (PMID:30680886)
Member: Cytochrome P450 monooxygenase patI, gene patI, UniProt A0A075TMP8, EC 1.-.-.-
  3-hydroxybenzyl alcohol + reduced [NADPH--hemoprotein reductase] + O2 => gentisyl alcohol + oxidized [NADPH--hemoprotein reductase] + H2O + H(+) [RHEA:62212] PMID:30680886
  Cofactors: heme
  Location: Endoplasmic reticulum membrane; Single-pass membrane protein
  Evidence for the pathway: experimental (PMID:30680886)
Member: Probable oxidoreductase patJ, gene patJ, UniProt A0A075TR41, EC 1.-.-.-
  Location: Vacuole lumen. Cytoplasmic vesicle lumen
  Function: Probable oxidoreductase; part of the gene cluster that mediates the biosynthesis of patulin, an acetate-derived tetraketide mycotoxin produced by several fungal species that shows antimicrobial properties against several bacteria (PubMed:25625822, PubMed:30100914, PubMed:30680886). PatJ acts with patO in the vacuole to convert gentisyl alcohol to isoepoxydon (PubMed:30680886). The pathway begins with the synthesis of 6-methylsalicylic acid by the polyketide synthase (PKS) patK via condensation of acetate and malonate units. The 6-methylsalicylic acid decarboxylase patG then catalyzes the decarboxylation of 6-methylsalicylic acid to yield m-cresol (also known as 3-methylphenol). These first reactions occur in the cytosol. The intermediate m-cresol is then transported into the endoplasmic reticulum where the cytochrome P450 monooxygenase patH converts it to m-hydroxybenzyl alcohol, which is further converted to gentisyl alcohol by the cytochrome P450 monooxygenase patI. The oxidoreductases patJ and patO further convert gentisyl alcohol to isoepoxydon in the vacuole. PatN catalyzes then the transformation of isoepoxydon into phyllostine. The cluster protein patF is responsible for the conversion from phyllostine to neopatulin whereas the alcohol dehydrogenase patD converts neopatulin to E-ascladiol. The steps between isoepoxydon and E-ascladiol occur in the cytosol, and E-ascladiol is probably secreted to the extracellular space by one of the cluster-specific transporters patC or patM. Finally, the secreted patulin synthase patE catalyzes the conversion of E-ascladiol to patulin (Probable) (PubMed:30680886).
  Evidence for the pathway: experimental (PMID:30680886)
Member: 6-methylsalicylic acid synthase, gene patK, UniProt A0A075TRC0, EC 2.3.1.165
  3 malonyl-CoA + acetyl-CoA + NADPH + 3 H(+) = 6-methylsalicylate + 3 CO2 + NADP(+) + 4 CoA + H2O [RHEA:12240] PMID:30680886
  Location: Cytoplasm, cytosol
  Evidence for the pathway: experimental (PMID:30680886)
Member: Patulin cluster transcription factor patL, gene patL, UniProt A0A075TXZ8
  Location: Nucleus
  Function: Transcription factor that regulates the expression of the gene cluster that mediates the biosynthesis of patulin, an acetate-derived tetraketide mycotoxin produced by several fungal species that shows antimicrobial properties against several bacteria.
  Evidence for the pathway: experimental (PMID:30680886)
Member: ABC transporter patM, gene patM, UniProt B6RAL1
  Location: Vacuole membrane; Multi-pass membrane protein. Cell membrane; Multi-pass membrane protein
  Function: ABC transporter; part of the gene cluster that mediates the biosynthesis of patulin, an acetate-derived tetraketide mycotoxin produced by several fungal species that shows antimicrobial properties against several bacteria (Probable) (PubMed:30680886). May be involved in the secretion of E-ascladiol to be converted to patulin by the secreted patulin synthase patE (Probable).
  Evidence for the pathway: experimental (PMID:30680886)
Member: Isoepoxydon dehydrogenase patN, gene patN, UniProt A0A075TRB3, EC 1.1.1.-
  isoepoxydon + NADP(+) => phyllostine + NADPH + H(+) [RHEA:62216] PMID:30680886
  Location: Cytoplasm, cytosol
  Evidence for the pathway: experimental (PMID:30680886)
Member: FAD-linked oxidoreductase patO, gene patO, UniProt A0A075TR33, EC 1.-.-.-
  Cofactors: FAD
  Location: Vacuole lumen
  Function: FAD-linked oxidoreductase; part of the gene cluster that mediates the biosynthesis of patulin, an acetate-derived tetraketide mycotoxin produced by several fungal species that shows antimicrobial properties against several bacteria (PubMed:25625822, PubMed:30100914, PubMed:30680886). PatO acts with patJ in the vacuole to convert gentisyl alcohol to isoepoxydon (PubMed:30680886). The pathway begins with the synthesis of 6-methylsalicylic acid by the polyketide synthase (PKS) patK via condensation of acetate and malonate units. The 6-methylsalicylic acid decarboxylase patG then catalyzes the decarboxylation of 6-methylsalicylic acid to yield m-cresol (also known as 3-methylphenol). These first reactions occur in the cytosol. The intermediate m-cresol is then transported into the endoplasmic reticulum where the cytochrome P450 monooxygenase patH converts it to m-hydroxybenzyl alcohol, which is further converted to gentisyl alcohol by the cytochrome P450 monooxygenase patI. The oxidoreductases patJ and patO further convert gentisyl alcohol to isoepoxydon in the vacuole. PatN catalyzes then the transformation of isoepoxydon into phyllostine. The cluster protein patF is responsible for the conversion from phyllostine to neopatulin whereas the alcohol dehydrogenase patD converts neopatulin to E-ascladiol. The steps between isoepoxydon and E-ascladiol occur in the cytosol, and E-ascladiol is probably secreted to the extracellular space by one of the cluster-specific transporters patC or patM. Finally, the secreted patulin synthase patE catalyzes the conversion of E-ascladiol to patulin (Probable) (PubMed:30680886).
  Evidence for the pathway: experimental (PMID:30680886)
